Organism: Homo sapiens
Source: CollecTRI2
Regulator class: DNA-binding transcription factor
Content: signed links from curated resources and from text mining of abstracts (ExTRI2); counts in brackets are statements of an increase or a decrease

Activated targets (28):
- TEAD4 (TEA domain transcription factor 4): ExTRI2; PMID 37145265
- RASSF5 (Ras association domain family member 5): ExTRI2 (2 up, 0 down); PMID 37364764
- PLAG1 (PLAG1 zinc finger): ExTRI2; PMID 15585652
- EPAS1 (endothelial PAS domain protein 1): ExTRI2; PMID 32335942
- TP73 (tumor protein p73): ExTRI2 (2 up, 0 down); PMID 37364764, 22076304
- ELOVL6 (ELOVL fatty acid elongase 6): ExTRI2; PMID 36038663
- MPL (MPL proto-oncogene, thrombopoietin receptor): ExTRI2 (3 up, 0 down); PMID 21263445
- METAP2 (methionyl aminopeptidase 2): TRRUST; PMID 17462995
- HNF4A (hepatocyte nuclear factor 4 alpha): ExTRI2; PMID 30017821
- USP37 (ubiquitin specific peptidase 37): ExTRI2; PMID 33391500
- VIM (vimentin): ExTRI2 (3 up, 0 down); PMID 28259923, 35777795
- MYC (MYC proto-oncogene, bHLH transcription factor): ExTRI2 (2 up, 0 down); PMID 35777795, 29512763
- IGF2 (insulin like growth factor 2): ExTRI2, TRRUST; PMID 11888928, 20025940, 37310750
- SFTPC (surfactant protein C): ExTRI2, TRRUST, SIGNOR, GEREDB (11 up, 0 down); PMID 17618602, 18655774, 15361364, 19574421
- ACLY (ATP citrate lyase): ExTRI2; PMID 36038663
- BNIP3 (BCL2 interacting protein 3): ExTRI2 (5 up, 0 down); PMID 37364764, 11832486, 19574421
- LDHA (lactate dehydrogenase A): ExTRI2 (2 up, 0 down); PMID 11498794
- ZEB1 (zinc finger E-box binding homeobox 1): ExTRI2 (2 up, 0 down); PMID 31827238
- RAC1 (Rac family small GTPase 1): ExTRI2 (2 up, 0 down); PMID 24675530
- SNAI1 (snail family transcriptional repressor 1): ExTRI2 (2 up, 0 down); PMID 36999803
- ASCL2 (achaete-scute family bHLH transcription factor 2): ExTRI2 (2 up, 0 down); PMID 30017821, 37310750
- CDH2 (cadherin 2): ExTRI2 (3 up, 0 down); PMID 35777795, 28259923
- MYCN (MYCN proto-oncogene, bHLH transcription factor): ExTRI2; PMID 32087738
- NCF2 (neutrophil cytosolic factor 2): ExTRI2, TRRUST, GEREDB (4 up, 0 down); PMID 17462995, 20025940
- WNT6 (Wnt family member 6): ExTRI2 (5 up, 0 down); PMID 30535429, 36399309
- RACGAP1 (Rac GTPase activating protein 1): ExTRI2; PMID 37454211
- CTNNB1 (catenin beta 1): ExTRI2 (3 up, 0 down); PMID 35777795, 28259923
- DVL1 (dishevelled segment polarity protein 1): ExTRI2; PMID 36399309

Repressed targets (3):
- RHOA (ras homolog family member A): ExTRI2 (1 up, 2 down); PMID 24675530, 37454211
- AXIN2 (axin 2): ExTRI2 (0 up, 2 down); PMID 35777795
- CDH1 (cadherin 1): ExTRI2 (0 up, 4 down); PMID 28259923, 35777795, 36399309

Targets with no sign in the literature, given a positive sign by the database's default rules (11):
- MYH9 (myosin heavy chain 9): ExTRI2; PMID 32413870
- HIF1A (hypoxia inducible factor 1 subunit alpha): ExTRI2; PMID 33596983
- RCHY1 (ring finger and CHY zinc finger domain containing 1): ExTRI2; PMID 17950244
- EGFR (epidermal growth factor receptor): ExTRI2; PMID 32335942
- TP53 (tumor protein p53): ExTRI2; PMID 22076304
- YTHDF1 (YTH N6-methyladenosine RNA binding protein F1): ExTRI2; PMID 36999803
- CD44 (CD44 molecule (IN blood group)): ExTRI2; PMID 29512763
- RET (ret proto-oncogene): ExTRI2; PMID 9164753
- CYP27B1 (cytochrome P450 family 27 subfamily B member 1): ExTRI2; PMID 32001361
- POFUT1 (protein O-fucosyltransferase 1): ExTRI2; PMID 11524432
- UCA1 (urothelial cancer associated 1): ExTRI2; PMID 36999803

Regulator: PLAGL2 (PLAG1 like zinc finger 2)
